MNXR129572: reaction in the MetaNetX namespace

Reaction: a 3'-phospho-[DNA] + 4-methylphenol = 3'-(4-Methyl)phenylphosphate DNA + H2O
Not balanced or not checked.
Compounds:
- a 3'-phospho-[DNA] (MNXM148711; metacycM:3-Phospho-DNA)
- 4-methylphenol (MNXM828; chebi:17847), C7H8O, charge 0, SMILES CC1=CC=C(O)C=C1
- 3'-(4-Methyl)phenylphosphate DNA (MNXM166038; sabiorkM:25106)
- H2O (WATER; mnx:WATER), H2O, charge 0, SMILES [H]O[H]
EC numbers: 3.1.4

The same reaction in each source database:
- SABIO-RK 10268: H2O + 3'-(4-Methyl)phenylphosphate DNA = 3'-Phospho-DNA + 4-Methylphenol
